Methyl-Co(III) corrinoid protein + CoA + CO2 + Reduced ferredoxin <=> Acetyl-CoA + Co(I) corrinoid protein + H2O + Oxidized ferredoxin
KEGG reaction R09317

Equation
Methyl-Co(III) corrinoid protein + CoA + CO2 + Reduced ferredoxin <=> Acetyl-CoA + Co(I) corrinoid protein + H2O + Oxidized ferredoxin

Compounds
  H2O (C00001, H2O)
  CoA (C00010, C21H36N7O16P3S)
  CO2 (C00011, CO2)
  Acetyl-CoA (C00024, C23H38N7O17P3S)
  Reduced ferredoxin (C00138)
  Oxidized ferredoxin (C00139)
  Methyl-Co(III) corrinoid protein (C06020, C20H3CoN4R21)
  Co(I) corrinoid protein (C06021, C19CoN4R21)

Substrate-product pairs
  CoA / Acetyl-CoA (RC00004)
  Methyl-Co(III) corrinoid protein / Co(I) corrinoid protein (RC01144)
  Acetyl-CoA / Methyl-Co(III) corrinoid protein (RC02964)

Enzymes
  1.2.99.3 Transferred to (EC 1.2.7.4)
  CO-methylating acetyl-CoA synthase (EC 2.3.1.169)

Comment
  carbon monoxide dehydrogenase/acetyl-CoA synthase
  multi-step reaction (see R07157+R08433)
